MNXR190776: CDAPPA HP

Reaction: CMP + Phosphatidic acid Hp specific = CDP-Diacylglycerol Hp specific + H2O
Not balanced or not checked.
Compounds:
- CMP (MNXM1103302; chebi:60377), C9H12N3O8P, charge -2, SMILES NC1=NC(=O)N([C@@H]2O[C@H](COP(=O)([O-])[O-])[C@@H](O)[C@H]2O)C=C1
- Phosphatidic acid Hp specific (MNXM7646; biggM:pa_Hp)
- CDP-Diacylglycerol Hp specific (MNXM7157; biggM:cdpdag_HP)
- H2O (WATER; mnx:WATER), H2O, charge 0, SMILES [H]O[H]
EC numbers: 3.6.1.26 (CDP-diacylglycerol diphosphatase)

The same reaction in each source database:
- BiGG CDAPPA_HP (CDAPPA HP): CMP C9H12N3O8P + 2 H+ + Phosphatidic acid Hp specific = H2O H2O + CDP-Diacylglycerol Hp specific
- ModelSEED rxn10964 (CDAPPA_HP; CDP-DiacylglycerolpyrophosphataseHpspecific): H2O + CDP-DiacylglycerolHpspecific = CMP + 2 H+ + PhosphatidicacidHpspecific
